Organism: Homo sapiens
Source: CORUM
Cell line: human endometrial cells
Purification: two hybrid; coimmunoprecipitation; far western blotting; gst pull down
Reference: PMID 9627117

Subunits (2):
- AKAP13 (A-kinase anchoring protein 13): A-kinase anchor protein 13
- ESR1 (estrogen receptor 1): Estrogen receptor

Complex: AKAP13-ESR1 complex
It was shown that AKAP13 forms complexes with the nuclear hormone receptors THRA, RXRB, RXRB and PPARA.
Synonyms: BRX-ESR1 complex
Functions: nucleus; positive regulation of DNA-templated transcription; cellular response to estrogen stimulus
Drugs: Using luciferase reporter gene experiments in Ishikawa endometrial cells, it was shown that estrogen increases the transactivation activity of the AKAP13-ESR1 complex (PMID: 9627117). Tamoxifen inhibits the complex activity.
